HERC3 (Homo sapiens): relations recorded in Comparative Toxicogenomics Database

HERC3 is affected by 17beta-estradiol [PMID 21185374]; 17beta-hydroxy-17-methylestra-4,9,11-trien-3-one [PMID 17010675]; 17beta-hydroxy-5alpha-androstan-3-one [PMID 29581250]; 2-palmitoylglycerol [PMID 37199045]; Aflatoxin B2 alpha [PMID 30157460]; Lactic Acid [PMID 30851411]; N(alpha)-methyl-L-tryptophan [PMID 31054353]; Resveratrol [PMID 23557933]; aflatoxin B1 [PMID 27153756, 30157460]; all-trans-retinoic acid [PMID 33167477]; aristolochic acid A [PMID 33212167]; benzo[a]pyrene [PMID 27901495]; benzo[e]pyrene [PMID 30157460]; bisphenol A [PMID 31601247]; chloroacetaldehyde [PMID 25596134]; cidofovir anhydrous [PMID 25596134]; cisplatin [PMID 25596134]; dioxygen [PMID 25596134]; fenofibrate [PMID 25596134]; ifosfamide [PMID 25596134]; ivermectin [PMID 32959892]; methapyrilene [PMID 30157460]; ozone [PMID 35430440]; paracetamol [PMID 22230336, 26690555, 33387578]; phenobarbital [PMID 19159669].
HERC3 is affected by potassium chromate [PMID 22714537]; triclosan [PMID 30510588]; valproic acid [PMID 29154799].